Iwamoto2010 - Cell cycle reponse to DNA damage (BioModels BIOMD0000000939) (part 1 of 2)

Organism: Homo sapiens
Publication: PMID 21095219, doi:10.1016/j.biosystems.2010.11.011
Annotated as: GO:0042769

After DNA damage, cells activate p53, a tumor suppressor gene, and select a cell fate (e.g., DNA repair, cell cycle arrest, or apoptosis). Recently, a p53 oscillatory behavior was observed following DNA damage. However, the relationship between this p53 oscillation and cell-fate selection is unclear. Here, we present a novel model of the DNA damage signaling pathway that includes p53 and whole cell cycle regulation and explore the relationship between p53 oscillation and cell fate selection. The simulation run without DNA damage qualitatively realized experimentally observed data from several cell cycle regulators, indicating that our model was biologically appropriate. Moreover, the comprehensive sensitivity analysis for the proposed model was implemented by changing the values of all kinetic parameters, which revealed that the cell cycle regulation system based on the proposed model has robustness on a fluctuation of reaction rate in each process. Simulations run with four different intensities of DNA damage, i.e. Low-damage, Medium-damage, High-damage, and Excess-damage, realized cell cycle arrest in all cases. Low-damage, Medium-damage, High-damage, and Excess-damage corresponded to the DNA damage caused by 100, 200, 400, and 800 J/m(2) doses of UV-irradiation, respectively, based on expression of p21, which plays a crucial role in cell cycle arrest. In simulations run with High-damage and Excess-damage, the length of the cell cycle arrest was shortened despite the severe DNA damage, and p53 began to oscillate. Cells initiated apoptosis and were killed at 400 and 800 J/m(2) doses of UV-irradiation, corresponding to High-damage and Excess-damage, respectively. Therefore, our model indicated that the oscillatory mode of p53 profoundly affects cell fate selection.

Compartments: nuclear (size 1) NCIT:C13361; cytoplasm (size 1) GO:0005737

Species
- Cyclin_D: in nuclear; initial 0.03; UniProt P30279 CCND2
- Cdk4: in nuclear; initial 5; UniProt P11802 CDK4
- Cyclin_D/Cdk4: symbol Cyclin_D_Cdk4; in nuclear; initial 7.5; UniProt P30279 CCND2; UniProt P11802 CDK4; GO:0032991
- Cyclin_E: in nuclear; initial 0.001; UniProt P24864 CCNE1
- E2F: in nuclear; initial 0; UniProt Q01094 E2F1
- Cdk2: in nuclear; initial 15; UniProt P24941 CDK2
- Cyclin_E/Cdk2_inactive_phosphorylated: symbol Cyclin_E_Cdk2_inactive_phosphorylated; in nuclear; initial 0.001; UniProt P24864 CCNE1; UniProt P24941 CDK2; GO:0032991
- Cyclin_A: in nuclear; initial 4e-05; UniProt P20248 CCNA2
- B-Myb_active: symbol B_Myb_active; in nuclear; initial 0; UniProt P10244 MYBL2
- Cyclin_A/Cdk2_inactive: symbol Cyclin_A_Cdk2_inactive; in nuclear; initial 0.0004; UniProt P24941 CDK2; UniProt P20248 CCNA2; GO:0032991
- Cyclin_A/Cdk2_active: symbol Cyclin_A_Cdk2_active; in nuclear; initial 0.0001; UniProt P24941 CDK2; UniProt P20248 CCNA2; GO:0032991
- APC/Ccdc20_active: symbol APC_Ccdc20_active; in nuclear; initial 0.1; GO:0005680; UniProt Q12834 CDC20; GO:0032991
- APC/Ccdh1_active: symbol APC_Ccdh1_active; in nuclear; initial 0.9; GO:0005680; UniProt P12830 CDH1; GO:0032991
- Cyclin_E/Cdk2_active_unphosphorylated: symbol Cyclin_E_Cdk2_active_unphosphorylated; in nuclear; initial 0.001; UniProt P24864 CCNE1; UniProt P24941 CDK2; GO:0032991
- p21: in nuclear; initial 0; UniProt P38936 CDKN1A
- p21/CyclinD/Cdk4: symbol p21_CyclinD_Cdk4; in nuclear; initial 0; UniProt P11802 CDK4; UniProt P30279 CCND2; UniProt P38936 CDKN1A; GO:0032991
- p27: in nuclear; initial 14; UniProt P46527 CDKN1B
- p27/CyclinD/Cdk4: symbol p27_CyclinD_Cdk4; in nuclear; initial 0.001; UniProt P30279 CCND2; UniProt P11802 CDK4; UniProt P46527 CDKN1B; GO:0032991
- Cdc25A_active: in nuclear; initial 0.0001; UniProt P30304 CDC25A
- p27/CyclinE/Cdk2: symbol p27_CyclinE_Cdk2; in nuclear; initial 1; UniProt P24864 CCNE1; UniProt P46527 CDKN1B; UniProt P24941 CDK2; GO:0032991
- p21/CyclinE/Cdk2: symbol p21_CyclinE_Cdk2; in nuclear; initial 0; UniProt P24864 CCNE1; UniProt P38936 CDKN1A; UniProt P24941 CDK2; GO:0032991
- p27/CyclinA/Cdk2: symbol p27_CyclinA_Cdk2; in nuclear; initial 0.0001; UniProt P24941 CDK2; UniProt P20248 CCNA2; UniProt P46527 CDKN1B; GO:0032991
- p21/CyclinA/Cdk2: symbol p21_CyclinA_Cdk2; in nuclear; initial 0; UniProt P20248 CCNA2; UniProt P38936 CDKN1A; UniProt P24941 CDK2; GO:0032991
- p53: in nuclear; initial 0.0265; UniProt P04637 TP53
- p16: in nuclear; initial 0.001; UniProt P42771 CDKN2A
- Rb: in nuclear; initial 0.05; UniProt Q08999 RBL2
- Rb/E2F: symbol Rb_E2F; in nuclear; initial 1.95; UniProt Q01094 E2F1; UniProt Q08999 RBL2; GO:0032991
- Rb-PP/E2F: symbol Rb_PP_E2F; in nuclear; initial 0.001; UniProt Q08999 RBL2; UniProt Q01094 E2F1; GO:0032991
- Rb-PPP: symbol Rb_PPP; in nuclear; initial 0.01; UniProt Q08999 RBL2
- ATM/ATR: symbol ATM_ATR; in nuclear; initial 0; UniProt Q13315 ATM; UniProt Q13535 ATR
- Mdm2: in nuclear; initial 0.000235; UniProt Q00987 MDM2
- Intermediate: in nuclear; initial 0
- sig: in nuclear; initial 0; fixed
- deg: in nuclear; initial 0.0556; fixed
- NF-Y: symbol NF_Y; in nuclear; initial 0; UniProt P25208 NFYB
- Cdc25A_inactive: in nuclear; initial 0.001; UniProt P30304 CDC25A
- Chk1_active: in nuclear; initial 0.01; UniProt O14757 CHEK1
- Chk1_inactive: in nuclear; initial 0.99; UniProt O14757 CHEK1
- Cyclin_B: in nuclear; initial 0; UniProt P14635 CCNB1
- Cdk1: in nuclear; initial 10; UniProt P06493 CDK1
- Cyclin_B/Cdk1_inactive_unphosphorylated_cytoplasm: symbol Cyclin_B_Cdk1_inactive_unphosphorylated_cytoplasm; in cytoplasm; initial 0.0001; UniProt P06493 CDK1; UniProt P14635 CCNB1; GO:0032991
- Cyclin_B_Cdk1_active_phosphorylated_cytoplasm: in cytoplasm; initial 0.0001; UniProt P14635 CCNB1; UniProt P06493 CDK1; GO:0032991
- Cdc25C_active: in nuclear; initial 1e-06; UniProt P30307 CDC25C
- _14_3_3_sigma: in nuclear; initial 2; UniProt P31947 SFN
- Cdc25C_Ps216_phosphorylated_active: in nuclear; initial 0; UniProt P30307 CDC25C
- Wee1: in nuclear; initial 0.001; UniProt P30291 WEE1
- Wee1_phosphorylated: in nuclear; initial 0; UniProt P30291 WEE1
- Cyclin_B/Cdk1_nuclear: symbol Cyclin_B_Cdk1_nuclear; in nuclear; initial 0; UniProt P06493 CDK1; UniProt P14635 CCNB1; GO:0032991
- p21/CyclinB/Cdk1: symbol p21_CyclinB_Cdk1; in nuclear; initial 0; UniProt P06493 CDK1; UniProt P38936 CDKN1A; UniProt P14635 CCNB1; GO:0032991
- B-Myb_inactive: symbol B_Myb_inactive; in nuclear; initial 0; UniProt P10244 MYBL2
- Cdc25C_inactive: in nuclear; initial 1e-06; UniProt P30307 CDC25C
- Cdc25C_Ps216_phosphorylated_inactive: in nuclear; initial 0.03; UniProt P30307 CDC25C
- _14_3_3_sigma_iCdc25C_PS216_phosphorylated: in nuclear; initial 0.03; UniProt P31947 SFN; UniProt P30307 CDC25C; GO:0032991
- APC/Ccdc20_inactive: symbol APC_Ccdc20_inactive; in nuclear; initial 0.9; GO:0005680; UniProt Q12834 CDC20; GO:0032991
- APC/Ccdh1_inactive: symbol APC_Ccdh1_inactive; in nuclear; initial 0.1; GO:0005680; UniProt P12830 CDH1; GO:0032991
- Cyclin_B/Cdk1_nuclear_inactive: symbol Cyclin_B_Cdk1_nuclear_inactive; in nuclear; initial 0; UniProt P06493 CDK1; UniProt P14635 CCNB1; GO:0032991
- Cyclin_E_total: in nuclear; initial 1.003; fixed; UniProt P24864 CCNE1
- Cyclin_A_total: in nuclear; initial 0.00064; fixed; UniProt P20248 CCNA2
- Cyclin_B_total: in nuclear; initial 0.0002; fixed; UniProt P14635 CCNB1
- APC/C_Cdc20_active_x20: symbol APC_C_Cdc20_active_x20; in nuclear; initial 2; fixed; UniProt Q12834 CDC20; GO:0005680; GO:0032991

Reactions
1. R1 Cyclin D synthesis: (nothing) => Cyclin_D
   rate = nuclear * Constant_flux__irreversible(k1)
   GO:0006412
2. R2 Cyclin degradation: Cyclin_D => (nothing)
   rate = nuclear * k2 * Cyclin_D
3. R3_4 Cyclin D Cdk4 complex formation: Cyclin_D + Cdk4 <=> Cyclin_D/Cdk4
   rate = nuclear * (k3 * Cyclin_D * Cdk4 - k4 * Cyclin_D_Cdk4)
   GO:0005488
4. R5 Cyclin E synthesis mediated by E2F: (nothing) => Cyclin_E
   modifier: E2F (raises the rate)
   rate = nuclear * Function_for_synthesis_by_modifier(k5, E2F)
   GO:0006412
5. R6 Cyclin E degradation: Cyclin_E => (nothing)
   rate = nuclear * k6 * Cyclin_E
6. R7 Cyclin E Cdk2 complex formation: Cyclin_E + Cdk2 => Cyclin_E/Cdk2_inactive_phosphorylated
   rate = nuclear * k7 * Cyclin_E * Cdk2
   GO:0005488
7. R8 Cyclin E Cdk2 complex dissociation: Cyclin_E/Cdk2_inactive_phosphorylated => Cyclin_E + Cdk2
   rate = nuclear * k8 * Cyclin_E_Cdk2_inactive_phosphorylated
8. R9 Cyclin A synthesis: (nothing) => Cyclin_A
   modifier: B-Myb_active (raises the rate)
   rate = nuclear * Function_for_synthesis_by_modifier(k9, B_Myb_active)
   GO:0006412
9. R10 Cyclin A degradation: Cyclin_A => (nothing)
   rate = nuclear * k10 * Cyclin_A
10. R11 Cyclin A Cdk2 complex formation: Cyclin_A + Cdk2 => Cyclin_A/Cdk2_inactive
   rate = nuclear * k11 * Cyclin_A * Cdk2
   GO:0005488
11. R12 Cyclin A Cdk2 complex dissociation: Cyclin_A/Cdk2_inactive => Cyclin_A + Cdk2
   rate = nuclear * k12 * Cyclin_A_Cdk2_inactive
12. R13 Cyclin D degradation: Cyclin_D/Cdk4 => Cdk4
   rate = nuclear * k13 * Cyclin_D_Cdk4
13. R14 Cyclin A degradation: Cyclin_A/Cdk2_active => Cdk2
   modifiers: APC/Ccdc20_active (raises the rate), APC/Ccdh1_active (raises the rate)
   rate = nuclear * Function_for_R14(k14, Cyclin_A_Cdk2_active, APC_Ccdc20_active, APC_Ccdh1_active)
14. R15 Cyclin A degradation: Cyclin_A/Cdk2_inactive => Cdk2
   modifiers: APC/Ccdc20_active (raises the rate), APC/Ccdh1_active (raises the rate)
   rate = nuclear * Function_for_R15(k15, Cyclin_A_Cdk2_inactive, APC_Ccdc20_active, APC_Ccdh1_active)
15. R16 Cyclin E degradation: Cyclin_E/Cdk2_inactive_phosphorylated => Cdk2
   rate = nuclear * k16 * Cyclin_E_Cdk2_inactive_phosphorylated
16. R17 Cyclin E degradation: Cyclin_E/Cdk2_active_unphosphorylated => Cdk2
   rate = nuclear * Function_for_R17(k17, Cyclin_E_Cdk2_active_unphosphorylated)
17. R18 binding of p21 to Cyclin D/Cdk4 complex: p21 + Cyclin_D/Cdk4 => p21/CyclinD/Cdk4
   rate = nuclear * k18 * p21 * Cyclin_D_Cdk4
   GO:0005488
18. R19 unbinding of p21 to Cyclin D/Cdk4 complex: p21/CyclinD/Cdk4 => p21 + Cyclin_D/Cdk4
   rate = nuclear * k19 * p21_CyclinD_Cdk4
19. R20 binding of p27 to Cyclin D/Cdk4 complex: Cyclin_D/Cdk4 + p27 => p27/CyclinD/Cdk4
   rate = nuclear * k20 * Cyclin_D_Cdk4 * p27
   GO:0005488
20. R21 unbinding of p27 to Cyclin D/Cdk4 complex: p27/CyclinD/Cdk4 => p27 + Cyclin_D/Cdk4
   rate = nuclear * k21 * p27_CyclinD_Cdk4
21. R22 Dephosphorylation of CycE_Cdk2 complex by Cdc25: Cyclin_E/Cdk2_inactive_phosphorylated => Cyclin_E/Cdk2_active_unphosphorylated
   modifier: Cdc25A_active (raises the rate)
   rate = nuclear * Function_for_synthesis_with_modifier(k22, Cdc25A_active, Cyclin_E_Cdk2_inactive_phosphorylated)
   GO:0016311
22. R23 Phosphorylation of Cyclin E Cdk2 complex: Cyclin_E/Cdk2_active_unphosphorylated => Cyclin_E/Cdk2_inactive_phosphorylated
   rate = nuclear * k23 * Cyclin_E_Cdk2_active_unphosphorylated
   GO:0016310
23. R24 binding of p27 to Cyclin E/Cdk2 complex: Cyclin_E/Cdk2_active_unphosphorylated + p27 => p27/CyclinE/Cdk2
   rate = nuclear * k24 * Cyclin_E_Cdk2_active_unphosphorylated * p27
   GO:0005488
24. R25 unbinding of p27 to Cyclin E/Cdk2 complex: p27/CyclinE/Cdk2 => Cyclin_E/Cdk2_active_unphosphorylated + p27
   rate = nuclear * k25 * p27_CyclinE_Cdk2
25. R26 binding of p21 to Cyclin E/Cdk2 complex: Cyclin_E/Cdk2_active_unphosphorylated + p21 => p21/CyclinE/Cdk2
   rate = nuclear * k26 * Cyclin_E_Cdk2_active_unphosphorylated * p21
   GO:0005488
26. R27 unbinding of p21 to Cyclin E/Cdk2 complex: p21/CyclinE/Cdk2 => Cyclin_E/Cdk2_active_unphosphorylated + p21
   rate = nuclear * k27 * p21_CyclinE_Cdk2
27. R28 Dephosphorylation of Cyclin A Cdk2 complex: Cyclin_A/Cdk2_inactive => Cyclin_A/Cdk2_active
   modifier: Cdc25A_active (raises the rate)
   rate = nuclear * Function_for_synthesis_with_modifier(k28, Cdc25A_active, Cyclin_A_Cdk2_inactive)
   GO:0016311
28. R29 Phosphorylation of Cyclin A Cdk2 complex: Cyclin_A/Cdk2_active => Cyclin_A/Cdk2_inactive
   rate = nuclear * k29 * Cyclin_A_Cdk2_active
   GO:0016310
29. R30 binding of p27 to Cyclin A/Cdk2 complex: Cyclin_A/Cdk2_active + p27 => p27/CyclinA/Cdk2
   rate = nuclear * k30 * Cyclin_A_Cdk2_active * p27
   GO:0005488
30. R31 unbinding of p27 to Cyclin A/Cdk2 complex: p27/CyclinA/Cdk2 => Cyclin_A/Cdk2_active + p27
   rate = nuclear * k31 * p27_CyclinA_Cdk2
31. R32 binding of p21 to Cyclin A/Cdk2 complex: Cyclin_A/Cdk2_active + p21 => p21/CyclinA/Cdk2
   rate = nuclear * k32 * Cyclin_A_Cdk2_active * p21
   GO:0005488
32. R33 unbinding of p21 to Cyclin A/Cdk2 complex: p21/CyclinA/Cdk2 => Cyclin_A/Cdk2_active + p21
   rate = nuclear * k33 * p21_CyclinA_Cdk2
33. R34 synthesis of p27: (nothing) => p27
   rate = nuclear * Constant_flux__irreversible(k34)
   GO:0006412
34. R35 p27 degradation mediated by Cyclin E Cdk2 complex: p27 => (nothing)
   modifier: Cyclin_E/Cdk2_active_unphosphorylated (raises the rate)
   rate = nuclear * Function_for_degradation_mass_action_modifier(k35, p27, Cyclin_E_Cdk2_active_unphosphorylated)
35. R36 p27 degradation mediated by Cyclin A Cdk2 complex: p27 => (nothing)
   modifier: Cyclin_A/Cdk2_active (raises the rate)
   rate = nuclear * Function_for_degradation_mass_action_modifier(k36, p27, Cyclin_A_Cdk2_active)
36. R37 p21 synthesis: (nothing) => p21
   rate = nuclear * Constant_flux__irreversible(k37)
   GO:0006412
37. R38 p21 synthesis mediated by p53: (nothing) => p21
   modifier: p53 (raises the rate)
   rate = nuclear * Function_for_synthesis_by_modifier(k38, p53)
   GO:0006412
38. R39 p21 degradation: p21 => (nothing)
   rate = nuclear * k39 * p21
39. R40 p16 synthesis: (nothing) => p16
   rate = nuclear * Constant_flux__irreversible(k40)
   GO:0006412
40. R41 p16 synthesis mediated by Rb: (nothing) => p16
   modifier: Rb (lowers the rate)
   rate = nuclear * Function_for_R41(k41, k42, Rb)
   GO:0006412
41. R43 p16 degradation: p16 => (nothing)
   rate = nuclear * k43 * p16
42. R44 Inhibition by p16 of Cyclin D Cdk4 complex: Cyclin_D/Cdk4 + p16 => (nothing)
   rate = nuclear * k44 * Cyclin_D_Cdk4 * p16
43. R45 E2F Rb binding: E2F + Rb => Rb/E2F
   rate = nuclear * k45 * E2F * Rb
   GO:0005488
44. R46 Phosphorylation of Rb_E2F by Cyclin D Cdk4 complex: Rb/E2F => Rb-PP/E2F
   modifier: Cyclin_D/Cdk4 (raises the rate)
   rate = nuclear * Function_for_synthesis_with_modifier(k46, Cyclin_D_Cdk4, Rb_E2F)
   GO:0016310
45. R47 Phosphorylation of Rb_E2F by Cyclin D Cdk4 complex: Rb/E2F => Rb-PP/E2F
   modifier: p27/CyclinD/Cdk4 (raises the rate)
   rate = nuclear * Function_for_synthesis_with_modifier(k47, p27_CyclinD_Cdk4, Rb_E2F)
   GO:0016310
46. R48 Phosphorylation of Rb_E2F by Cyclin D Cdk4 complex: Rb/E2F => Rb-PP/E2F
   modifier: p21/CyclinD/Cdk4 (raises the rate)
   rate = nuclear * Function_for_synthesis_with_modifier(k48, p21_CyclinD_Cdk4, Rb_E2F)
   GO:0016310
47. R49 Dissociation of Rb and E2F: Rb-PP/E2F => E2F + Rb-PPP
   modifier: Cyclin_E/Cdk2_active_unphosphorylated (raises the rate)
   rate = nuclear * Function_for_synthesis_with_modifier(k49, Cyclin_E_Cdk2_active_unphosphorylated, Rb_PP_E2F)
48. R50 Dissociation of Rb and E2F: Rb-PP/E2F => E2F + Rb-PPP
   modifier: Cyclin_A/Cdk2_active (raises the rate)
   rate = nuclear * Function_for_degradation_mass_action_modifier(k50, Rb_PP_E2F, Cyclin_A_Cdk2_active)
49. R51 E2F synthesis: (nothing) => E2F
   rate = nuclear * Function_for_R51(k51, E2F)
   GO:0006412
50. R52 E2F synthesis: (nothing) => E2F
   rate = nuclear * Constant_flux__irreversible(k52)
   GO:0006412
51. R53 E2F degradation: E2F => (nothing)
   rate = nuclear * k53 * E2F
52. R54 E2F degradation mediated by Cyclin A Cdk2: E2F => (nothing)
   modifier: Cyclin_A/Cdk2_active (raises the rate)
   rate = nuclear * Function_for_degradation_mass_action_modifier(k54, E2F, Cyclin_A_Cdk2_active)
53. R55 Dephosphorylation of Rb: Rb-PPP => Rb
   rate = nuclear * k55 * Rb_PPP
   GO:0016311
54. R56 Rb synthesis: (nothing) => Rb
   rate = nuclear * Constant_flux__irreversible(k56)
   GO:0006412
55. R57 Rb degradation: Rb => (nothing)
   rate = nuclear * k57 * Rb
56. R58 Rb synthesis mediated by p16: (nothing) => Rb
   modifier: p16 (lowers the rate)
   rate = nuclear * Function_for_R41(k58, k59, p16)
   GO:0006412
57. R60 synthesis of p53: (nothing) => p53
   rate = nuclear * Constant_flux__irreversible(k60)
   GO:0006412
58. R61 synthesis of p53 mediated by ATM_ATR: (nothing) => p53
   modifier: ATM/ATR (raises the rate)
   rate = nuclear * Function_for_synthesis_by_modifier(k61, ATM_ATR)
   GO:0006412
59. R62 degradation of p53 mediated by mdm2: p53 => (nothing)
   modifiers: deg, Mdm2
   rate = nuclear * k62 * p53
60. R63 mdm2 synthesis: (nothing) => Mdm2
   rate = nuclear * Constant_flux__irreversible(k63)
   GO:0006412
61. R64 mdm2 degradation: Mdm2 => (nothing)
   rate = nuclear * k64 * Mdm2
62. R65 mdm2 synthesis: (nothing) => Mdm2
   modifier: Intermediate (raises the rate)
   rate = nuclear * Function_for_R65(k66, Intermediate, k65)
   GO:0006412
63. R67 Intermediate Degradation: Intermediate => (nothing)
   rate = nuclear * k67 * Intermediate
64. R70 Synthesis mediated by p53 mdm2: (nothing) => Intermediate
   modifiers: p53, sig (raises the rate), Mdm2
   rate = nuclear * Function_for_R70(k70, p53, sig, k71, Mdm2)
   GO:0006412